Relations of Homo sapiens SS18 in Comparative Toxicogenomics Database, through Pathway Commons
This database curates links between chemicals and genes. Its gene-to-gene pairs are inferred by rule, often only because both genes are linked to the same chemical, so the cited papers may not show a direct effect.

SS18 has its expression controlled by NOG [PMID 27188386].
SS18 has its state changed by OGA.
SS18 is affected by 2,3,7,8-tetrachlorodibenzodioxine [PMID 20106945, 21632981, 34747641]; 3-methylcholanthrene [PMID 20348232]; Resveratrol [PMID 23557933]; all-trans-retinoic acid [PMID 15498508]; benzo[a]pyrene diol epoxide I [PMID 20018196]; disodium selenite [PMID 18175754]; dorsomorphin [PMID 27188386]; enzyme inhibitor [PMID 23301498]; formaldehyde [PMID 23649840]; lead(0) [PMID 28903495]; leflunomide [PMID 28988120]; ozone [PMID 35430440]; phenylmercury acetate [PMID 27188386]; tamibarotene [PMID 15498508]; valproic acid [PMID 23179753, 25979313, 26272509, 27188386]; zoledronic acid [PMID 20977926].
SS18 is in a complex with AHR.